Organism: Homo sapiens

Regulation collected from pathway and interaction resources:
Signalling regulators without a cited paper, each acts on [this gene product]: [this gene product] [iPTMnet]
hsa-miR-342-5p targets the mRNA of [this gene product] [miRTarBase; PMID 26646451]
hsa-miR-608 targets the mRNA of [this gene product] [miRTarBase; PMID 26646451]
Binding partners, no direction known: CALCOCO2 [HuRI, IntAct; PMID 25416956, 31515488, 32296183]; CDC25A [HINT, HPRD, SPIKE; PMID 26967250, 16189514]; CDCA5 [HINT, HuRI, IntAct; PMID 33961781, 32296183]; CREBRF [HuRI, IntAct; PMID 32296183]; DDIT4L [HuRI, IntAct; PMID 32296183]; EHMT2 [HPRD, SPIKE; PMID 16189514]; KIFAP3 [HuRI, IntAct; PMID 25416956, 31515488, 32296183]; NAA15 [BioGRID, HINT, HPRD, IntAct; PMID 21383206, 15496142, 19480662, 29754825, 32042062, 33961781]; NAA16 [HINT, HPRD, IntAct; PMID 19480662, 33961781]; NAA50 [HINT, IntAct; PMID 16507339, 19480662, 29754825, 32042062, 33961781]; NAT1 [HPRD, SPIKE; PMID 12888564]; NAT2 [HPRD, SPIKE; PMID 12888564]; NOXA1 [HuRI, IntAct; PMID 32296183]; PDE4DIP [HINT, HuRI, IntAct; PMID 33961781, 25416956]; SNX33 [HuRI, IntAct; PMID 32296183]; ZBTB14 [HuRI, IntAct; PMID 25416956, 32296183]

Intercellular roles and location: intracellular

Target: NAA10
Identifier: P41227
Protein name: N-alpha-acetyltransferase 10